Galactarate degradation in Shigella dysenteriae serotype 1 (strain Sd197)

Class: Carbohydrate acid metabolism

Sub-pathway: D-glycerate from galactarate
Step 2 of 3: 5-keto-4-deoxy-D-glucarate aldolase, gene garL (SDY_3320), UniProt Q32BJ0, EC 4.1.2.20
  5-dehydro-4-deoxy-D-glucarate = 2-hydroxy-3-oxopropanoate + pyruvate [RHEA:27726]
  2-dehydro-3-deoxy-D-glucarate = 2-hydroxy-3-oxopropanoate + pyruvate [RHEA:10268]
  Cofactors: Mg(2+)
  Evidence for the pathway: by sequence model
